Relations of Homo sapiens LINC01591 in Comparative Toxicogenomics Database, through Pathway Commons

LINC01591 is affected by benzo[a]pyrene [PMID 27901495]; camptothecin [PMID 30720231].